Pathway figure: Metabolomics based plasma biomarkers for diagnosis of oral squamous cell carcinoma and oral erosive lichen planus
Paper: Metabolomics based plasma biomarkers for diagnosis of oral squamous cell carcinoma and oral erosive lichen planus. Xibo Li, et al. J Cancer. 2022;13(1):76-87. PMC8692701, F5

Caption: Metabolic pathway network diagram of differential metabolites in OSCC and OELP. The violet color represents downregulated metabolites, red color represents upregulated metabolites, the green color metabolites represent intermediary metabolites in the metabolic pathway of OSCC. OSCC, oral squamous cell carcinoma; OELP, oral erosive lichen planus.
